Automatic matches of the figure's words to Homo sapiens gene names (unchecked): NCOA4, SLC1A5, GLS, GSS, TRADD, RIPK1, CYLD, GPX4, CASP8, FADD, MLKL, NLRP4, AIM2, NLRP3, NLRP1, GSDMD, HMGB1

Caption: Molecular orchestrations governing three distinct programmed cell death modalities. (A) Pyroptotic signaling pathways are initiated through pattern recognition receptors including NLR family sensors (NLRP1/3/4), AIM2 detectors, and Pyrin proteins upon detecting pathogenic or danger signals. These sensors nucleate ASC-mediated inflammasome assembly, facilitating caspase-1 activation. Non-canonical pathway activation occurs through cytoplasmic LPS recognition by inflammatory caspases (CASP4/5/11). Both pathways converge on gasdermin-D proteolysis, generating pore-forming N-terminal fragments that execute lytic cell death. Concomitant potassium ion efflux during membrane permeabilization promotes HMGB1 liberation and extracellular potassium elevation. (B) Ferroptotic cell demise arises from dual metabolic dysregulation: iron homeostasis disruption and peroxidative membrane damage. Intracellular iron overload is mediated through enhanced TFRC-mediated uptake, impaired ferroportin export, and ferritin degradation via autophagy-lysosomal pathways. Lipid peroxidation cascades are driven by ACSL4-LPCAT3 enzymatic coupling facilitating ALOX-mediated polyunsaturated fatty acid oxidation, with RAB7A-regulated lipid droplet autophagy supplying peroxidation substrates. Cellular defenses against oxidative collapse include GPX4-glutathione redox cycling, AIFM2-CoQ10 antioxidant pairs, GTP cyclohydrolase-dependent radical scavenging systems, and ESCRT-III-mediated membrane repair mechanisms. (C) Necroptotic execution follows TNF receptor engagement and sequential signaling complex assembly. Initial membrane-proximal Complex I formation involves cIAP-mediated RIPK1 K63-ubiquitination, promoting NF-κB survival signaling. CYLD-dependent deubiquitination triggers cytosolic Complex II formation, where caspase-8 inhibition redirects signaling to RIPK1-RIPK3-MLKL necrosome assembly. Sequential kinase activation culminates in MLKL phosphorylation-induced oligomerization, forming plasma membrane-disrupting pores that mediate lytic cell death. Created by Biorender.com
Paper: Targeting ferroptosis, pyroptosis and necroptosis for cancer immunotherapy in melanoma: mechanistic insights and clinical perspectives. Zexing Shan, et al. Front Immunol. 2025;16(NA). PMC12605190, F2
Pathway figure: Molecular orchestrations governing three distinct programmed cell death modalities
